# CHRM3
Type: protein
Organism: Homo sapiens
Identifier: P20309
Protein name: Muscarinic acetylcholine receptor M3

Targets:
CHRM3 up-regulates the activity of GNA11 by binding. PMID 35302493
CHRM3 up-regulates the activity of GNA14 by binding. PMID 31160049, PMID 35302493
CHRM3 up-regulates the activity of GNA15 by binding. PMID 31160049, PMID 35302493, PMID 37742189
CHRM3 up-regulates the activity of GNAI1 by binding. PMID 35302493, PMID 31142646, PMID 31160049
CHRM3 up-regulates the activity of GNAI2 by binding. PMID 35302493
CHRM3 up-regulates the activity of GNAI3 by binding. PMID 31160049
CHRM3 up-regulates the activity of GNAO1 by binding. PMID 35302493, PMID 37742189
CHRM3 up-regulates the activity of GNAQ by binding. PMID 37742189, PMID 31160049, PMID 31142646, PMID 35302493
CHRM3 up-regulates the activity of GNAZ by binding. PMID 35302493